mpi (ZFIN:ZDB-GENE-050904-6)
GO-CAM causal activity model. Organism: Danio rerio.

Annotated activities:
- mpi has mannose-6-phosphate isomerase activity [mutant phenotype: PMID 22899857]
- mpi acts causally upstream of or within chondrocyte morphogenesis [genetic interaction: PMID 22956764]
- mpi acts causally upstream of or within liver development [mutant phenotype: PMID 22899857]
- mpi acts causally upstream of or within chordate embryonic development [mutant phenotype: PMID 22899857]